Caption: (A) The top ten KEGG pathway analysis enriched in circRNAs. (B) Insulin signaling pathway. (C) Endometrial cancer. (D) Hippo signaling pathway, insulin signaling pathway, endometrial cancer. Hippo signaling pathways regulated by the up-regulated circRNAs in NK/T-LAHS. The KEGG analysis revealed 21 signaling pathways related to the 114 up-regulated circRNAs in patients with NK/T-LAHS. (B) Insulin signaling pathway, (C) endometrial cancer pathway, and (D) Hippo signaling pathways were connected with expression of GSK-3β, which played a crucial role in pathogenesis of NK/T-LAHS.
Paper: Profiling and bioinformatics analyses reveal differential circular RNA expression in NK/T-cell lymphoma-associated hemophagocytic syndrome. Changfeng Man, et al. Biosci Rep. 2020 Sep 30;40(9):BSR20201590. PMC7494993, F4
Pathway figure: Profiling and bioinformatics analyses reveal differential circular RNA expression in NK/T-cell lymphoma-associated hemophagocytic syndrome
